ZZZ3: pathway-derived functional interactions
Reactome functional interaction network. Organism: Homo sapiens.

- ZZZ3 acts on [expression control] LIME1, NIPBL, NR2F1, SLC2A4RG, TAF1D, ZNF595, ZNF718.
- ZZZ3 is acted on by [expression control] BRCA1, ETS1.
- ZZZ3 is functionally linked, without direction, to [same complex, shared input] DR1, KAT14, KAT2A, KAT2B, MBIP, SGF29, TADA2A, TADA3, WDR5, YEATS2.